Organism: Homo sapiens
Source: miRTarBase
Content: experimentally tested microRNA to target interactions; genes are those of the organism named

Weak evidence from HITS-CLIP, PMID 19536157 (6):
BKGD, CARHSP1, PDE4DIP, CABP4, MOCS2, POLR2E

Weak evidence from HITS-CLIP, PMID 21572407 (3):
DVL3, VHLL, ZNF432

Weak evidence from HITS-CLIP, PMID 22927820 (1):
HAS2

Weak evidence from HITS-CLIP, PMID 23313552 (9):
- BTG1 (BTG anti-proliferation factor 1)
- CD164 (CD164 molecule)
- CHST2 (carbohydrate sulfotransferase 2)
- FAM153B (family with sequence similarity 153 member B)
- FAM177A1 (family with sequence similarity 177 member A1)
- NSUN4 (NOP2/Sun RNA methyltransferase 4)
- PLAC8 (placenta associated 8)
- WAC (WW domain containing adaptor with coiled-coil)
- ZC3H4 (zinc finger CCCH-type containing 4)

Weak evidence from HITS-CLIP, PMID 23824327 (88):
AAK1, ABL2, ADK, ADM2, AGMAT, AGO3, AGTPBP1, AKIRIN1, ANKRD36, ANKRD44, AS3MT, BCLAF3, BMPR1A, CACNG8, CHST6, CNKSR3, COA8, DCP1A, ENSA, FAM9B, FKTN, FMC1-LUC7L2, GATAD1, GNL3L, GSTCD,
GTPBP10, HOOK3, HSPD1, IFT38, JPH2, KDELR1, KICS2, KLHL27, LRRC27, LUC7L2, MAN2A2, MCM8, METTL14, MGST3, MICA, MYADM, NFKBID, NNT, NUDT3, NWD1, OCIAD2, ORAI2, PAG1, PAICS, PAOX,
PCBD2, PDE12, PHAX, PLEKHO1, PNPLA3, POLQ, PRR11, RHCG, RNF11, RNF216, RPP14, SEC24D, SECISBP2, SEPTIN14, SLC31A1, SLC35E3, SLC35E4, SLFN13, SRCAP, SSBP2, SSR1, STK25, TIMM29, TLR6, TMEM181,
TTLL12, TXNL1, UGGT1, XPOT, ZFP14, ZKSCAN1, ZNF34, ZNF347, ZNF426, ZNF431, ZNF507, ZNF554, ZNF84

Weak evidence from HITS-CLIP, PMID 24906430 (1):
- ZNF134 (zinc finger protein 134)

Weak evidence from HITS-CLIP, PMID 27418678 (2):
- NIP7 (nucleolar pre-rRNA processing protein NIP7)
- SPTLC2 (serine palmitoyltransferase long chain base subunit 2)

Weak evidence from PAR-CLIP, PMID 20371350 (6):
CORO1C, TSHZ1, PGBD4, GID4, ARF1, ENTPD4

Weak evidence from PAR-CLIP, PMID 21572407 (8):
ACP1, CEP89, CREBL2, DDX3X, FAABTP, RAB10, SRSF9, ZBTB24

Weak evidence from PAR-CLIP, PMID 22012620 (6):
GALNT3 PPP2R5D RELCH UNKL ZMAT3 ZNF704

Weak evidence from PAR-CLIP, PMID 22100165 (3):
- ATP13A4 (ATPase 13A4)
- C21orf91 (chromosome 21 open reading frame 91)
- OTUD4 (OTU deubiquitinase 4)

Weak evidence from PAR-CLIP, PMID 23446348 (4):
KCTD12, YTHDF3, KIF14, STMN1

Weak evidence from PAR-CLIP, PMID 23592263 (11):
QRFPR, ID3, MPLKIP, TPP1, HBP1, RHOB, ETF1, IMPDH1P11, PAQR5, MTMR4, HAPSTR1

Weak evidence from PAR-CLIP, PMID 24398324 (3):
- ZNF664 (zinc finger protein 664)
- ZCCHC3 (zinc finger CCHC-type containing 3)
- TPD52L1 (TPD52 like 1)

Weak evidence from PAR-CLIP, PMID 26701625 (2):
PHLDA1, RAC1

Weak evidence from PAR-CLIP, PMID 27292025 (12):
EID2B, GCNT3, ITGA2, KIF3A, METTL2B, MINDY1, NUP42, RABGAP1L, RABL3, RRP36, TMEM154, TPMT

microRNA: hsa-miR-6513-3p
